Caption: Scheme of the lovastatin gene cluster and biosynthetic pathway. (A) Lovastatin gene cluster in Aspergillus terreus. Genes marked in red are required for the synthesis of MJ. (B) Lovastatin acid and simvastatin acid biosynthetic pathway. LovB (lovastatin nonaketide synthase, LNKS) and LovC, combined with LovG, are responsible for the synthesis of dihydromonacolin L (DML); then, DML was modified by LovA through continuous two-step oxidization to produce monacolin L (ML) and monacolin J (MJ). The α-methylbutyryl side chain is synthesized by LovF (lovastatin diketosynthase, LDKS) and is transferred to MJ by LovD to produce lovastatin (LV) acid. LovD could also catalyze MJ with an acyl donor DMB-SMMP to produce simvastatin. SAM: S-adenosyl-L-methionine, DMB-S-MMP: α-dimethylbutyryl-S-methyl-mercaptopropionate.
Paper: Heterologous Synthesis of Monacolin J by Reconstructing Its Biosynthetic Gene Cluster in Aspergillus niger. Xu Zeng, et al. J Fungi (Basel). 2022 Apr;8(4):407. PMC9032219, F1
Pathway figure: Heterologous Synthesis of Monacolin J by Reconstructing Its Biosynthetic Gene Cluster in Aspergillus niger
